A KEGG ortholog group

Functional classification:
- KEGG Orthology (KO) > Not Included in Pathway or Brite > Unclassified: genetic information processing > Viral proteins

The ortholog described above: Kyanoviridae minor coat protein
KEGG ortholog K27032
